White fat cell differentiation
Organism: Mus musculus. WikiPathways WP2872.
Classified as: white fat cell; signaling pathway

The transcription factors involved in white fat cell differentiation are shown, specifically their pattern of activity from the preadipocyte to the adipocyte (fat cells) stage. Adipose tissue, composed of white and brown adipose tissue, is composed of adipocytes. This pathway is primarily studied to understand factors that contribute to obesity and diabetes. Transcriptional and hormonal regulators of adipocyte formation are indicated.

How the pathway is wired (the order is not curated; it follows the arrows of the diagram):
1. Rora -| Cebpb
2. Rora is linked to Pparg
3. Cebpb -| Wnt10b
4. Cebpb -> Cebpa
5. Cebpb is linked to Cebpd + Klf5 + Ebf1
6. Cebpb -> Pparg
7. Wnt10b -> catenin (Ctnna1) (dashed line)
8. catenin (Ctnna1) -> Nr2f2
9. Nr2f2 <-> Gata2 (this step inhibits Tle3)
10. Cebpa -> Differentiated adipocyte
11. Cebpa <-> Pparg
12. Pparg -> Differentiated adipocyte
13. Pparg <-> Lxr (Nr1h3)
14. Lxr (Nr1h3) -> Srebf1
15. Srebf1 -> Pparg
16. Rara -| Cebpb
17. Evi1 (Mecom) -> Pparg
18. Gata3 is linked to Nr2f2 (this step inhibits Cebpa)
19. Tcf7l1 -> Pparg
20. cAMP -> Klf4
21. cAMP -> Creb1 (dashed line)
22. Klf4 <-> Egr2 (Krox20)
23. Klf4 -> Cebpb
24. Egr2 (Krox20) -> Cebpb
25. Creb1 -> Cebpb
26. Zfp423 -> Pparg
27. Ebf1 -> Pparg
28. Tle3 -| Wnt10b
29. Tle3 -> Differentiated adipocyte
30. Ddit3 (CHOP) -| Cebpb
31. Ddit3 (CHOP) -| Cebpd
32. Klf5 -> Pparg
33. Klf2 -| Pparg
34. Glucocorticoids -> Nr3c1 (GR) (dashed line)
35. Nr3c1 (GR) -> Cebpb
36. Nr3c1 (GR) -> Cebpd
37. Nr3c1 (GR) -> Pparg
38. Klf15 -> Differentiated adipocyte
39. Klf15 -> Pparg
40. Stat5b -> Pparg
41. Irf4 -| Differentiated adipocyte
42. Ins1 -> Creb1 (dashed line)
43. Ins1 is linked to Foxo1
44. Ins1 -> Srebf1
45. Foxo1 -| Pparg
46. FBS -> Stat5a (dashed line)
47. Stat5a -> Pparg

Members (32): Wnt10b, Ebf1, Srebf1, Cebpa, Cebpb, Mecom, Rora, Ddit3, Creb1, Irf3, Stat5b, Klf15, Klf5, Gata2, Tcf7l1, Zfp423, Egr2, Gata3, Nr2f2, Pparg, Nr1h3, Cebpd, Ctnna1, Klf4, Rara, Foxo1, Stat5a, Tle3, Ins1, Nr3c1, Irf4, Klf2

Compounds: FBS, cAMP, Glucocorticoids

Diagram labels: Preadipocyte
Literature for components:
- Tle3: PMID 21459326
References:
- Gubelmann C et al. (2014) Identification of the transcription factor ZEB1 as a central component of the adipogenic gene regulatory network. Elife. PMID 25163748
- Siersbæk R et al. (2012) Transcriptional networks and chromatin remodeling controlling adipogenesis. Trends Endocrinol Metab. PMID 22079269
- Villanueva CJ et al. (2011) TLE3 Is a Dual-Function Transcriptional Coregulator of Adipogenesis. Cell Metab. PMID 21459326
- Rosen ED et al. (2000) Molecular regulation of adipogenesis. Annu Rev Cell Dev Biol. PMID 11031233
- Rosen ED et al. (2006) Adipocyte differentiation from the inside out. Nat Rev Mol Cell Biol. PMID 17139329